Psma6 (MGI:MGI:1347006)
GO-CAM causal activity model. Organism: Mus musculus.

Annotated activities:
- Psma6 has protein binding; input Psmb8; occurs in testis [PMID 31915251]
- Psma6 has protein binding; input Psmb11; occurs in cortical thymic epithelial cell [PMID 31915251]
- Psma6 has protein binding; input Pithd1; occurs in testis [PMID 31915251]
- Psma6 has protein binding; input Psma8; occurs in testis [PMID 31915251]
Other statements:
- Psma6 (part of proteasome core complex) [PMID 20498273]